Reaction: NADH (MNXM10) + (9Z,12Z)-octadecadienoate (MNXM1108069) + H(+) (MNXM1) + O2 (MNXM735438) = crepenynate (MNXM3242) + NAD(+) (MNXM8) + 2 H2O (WATER)
Mass and charge balanced.
Compounds:
- NADH (MNXM10; chebi:57945), C21H27N7O14P2, charge -2, SMILES NC(=O)C1=CN([C@@H]2O[C@H](COP(=O)([O-])OP(=O)([O-])OC[C@H]3O[C@@H](N4C=NC5=C4N=CN=C5N)[C@H](O)[C@@H]3O)[C@@H](O)[C@H]2O)C=CC1
- (9Z,12Z)-octadecadienoate (MNXM1108069; chebi:30245), C18H31O2, charge -1, SMILES CCCCC/C=C\C/C=C\CCCCCCCC(=O)[O-]
- H(+) (MNXM1; mnx:PROTON), H, charge 1, SMILES [H+]
- O2 (MNXM735438; chebi:15379), O2, charge 0, SMILES O=O
- crepenynate (MNXM3242; chebi:14030), C18H29O2, charge -1, SMILES CCCCCC#CC/C=C\CCCCCCCC(=O)[O-]
- NAD(+) (MNXM8; chebi:57540), C21H26N7O14P2, charge -1, SMILES NC(=O)C1=CC=C[N+]([C@@H]2O[C@H](COP(=O)([O-])OP(=O)([O-])OC[C@H]3O[C@@H](N4C=NC5=C4N=CN=C5N)[C@H](O)[C@@H]3O)[C@@H](O)[C@H]2O)=C1
- H2O (WATER; mnx:WATER), H2O, charge 0, SMILES [H]O[H]

The same reaction in each source database:
- ModelSEED: NADH + O2 + H+ + Linoleate = 2 H2O + NAD + Crepenynate

Names: crepenynate synthase; 1.14.99.33-RXN.c.metaexp.NAD_NADH; delta12-fatty acid dehydrogenase; linoleate delta12-fatty acid acetylenase (desaturase); linoleate, hydrogen-donor:oxygen oxidoreductase (delta12-unsaturating); 1.14.99.33-RXN.v.metaexp.NAD_NADH
EC numbers: 1.14.99.33 (Transferred entry: 1.14.19.39)
Source identifiers: ModelSEED rxn35632, ModelSEED rxn35634
MetaNetX MNXR181003
